Reaction catalysed:
- oxaloacetate + GTP = phosphoenolpyruvate + GDP + CO2
Rhea reactions: oxaloacetate + GTP = phosphoenolpyruvate + GDP + CO2 (RHEA:10388); ITP + oxaloacetate = IDP + phosphoenolpyruvate + CO2 (RHEA:64864)
Cofactors recorded on its proteins: Mn(2+) (95)
Pathways recorded on its proteins:
- Carbohydrate biosynthesis; gluconeogenesis (92)
- Glycerolipid metabolism; triacylglycerol biosynthesis (2)

Swiss-Prot proteins (95 in 92 organisms):
- Acetivibrio thermocellus (strain ATCC 27405 / DSM 1237 / JCM 9322 / NBRC 103400 / NCIMB 10682 / NRRL B-4536 / VPI 7372) (Clostridium thermocellum): pckG (A3DJE3)
- Acinetobacter baumannii (strain AB0057): pckG (B7I624)
- Acinetobacter baumannii (strain AB307-0294): pckG (B7GY31)
- Acinetobacter baumannii (strain ACICU): pckG (B2HXC1)
- Acinetobacter baumannii (strain ATCC 17978 / DSM 105126 / CIP 53.77 / LMG 1025 / NCDC KC755 / 5377): pckG (A3M840)
- Acinetobacter baumannii (strain AYE): pckG (B0VDR1)
- Acinetobacter baumannii (strain SDF): pckG (B0VSN6)
- Acinetobacter baylyi (strain ATCC 33305 / BD413 / ADP1): pckG (Q6F8P2)
- Anaeromyxobacter dehalogenans (strain 2CP-C): pckG (Q2IFT1)
- Anaeromyxobacter dehalogenans (strain ATCC BAA-258 / DSM 21875 / 2CP-1): pckG (B8J7G1)
- Anaeromyxobacter sp. (strain K): pckG (B4UDY7)
- Aromatoleum aromaticum (strain DSM 19018 / LMG 30748 / EbN1) (Azoarcus sp. (strain EbN1)): pckG (Q5P2P8)
- Arthrobacter sp. (strain FB24): pckG (A0JSP6)
- Ascaris suum (Pig roundworm) (Ascaris lumbricoides): PEPCK (Q05893)
- Bordetella avium (strain 197N): pckG (Q2L1L0)
- Bordetella bronchiseptica (strain ATCC BAA-588 / NCTC 13252 / RB50) (Alcaligenes bronchisepticus): pckG (Q7WJQ9)
- Bordetella parapertussis (strain 12822 / ATCC BAA-587 / NCTC 13253): pckG (Q7WAK8)
- Bos taurus (Bovine): PCK1 (Q8HYZ4)
- Burkholderia mallei (strain ATCC 23344): pckG (Q62FI7)
- Burkholderia pseudomallei (strain K96243): pckG (Q63VB7)
- Chlamydia abortus (strain DSM 27085 / S26/3) (Chlamydophila abortus): pckG (Q5L4X1)
- Chlamydia caviae (strain ATCC VR-813 / DSM 19441 / 03DC25 / GPIC) (Chlamydophila caviae): pckG (Q821M4)
- Chlamydia felis (strain Fe/C-56) (Chlamydophila felis): pckG (Q256B8)
- Chlamydia muridarum (strain MoPn / Nigg): pckG (Q9PLL6)
- Chlamydia pneumoniae (Chlamydophila pneumoniae): pckG (Q9Z755)
- Chlamydia trachomatis serovar D (strain ATCC VR-885 / DSM 19411 / UW-3/Cx): pckG (O84716)
- Chlorobaculum tepidum (strain ATCC 49652 / DSM 12025 / NBRC 103806 / TLS) (Chlorobium tepidum): pckG (Q8KAD1)
- Chlorobium limicola: pckG (Q08262)
- Corynebacterium diphtheriae (strain ATCC 700971 / NCTC 13129 / Biotype gravis): pckG (Q6NET5)
- Corynebacterium efficiens (strain DSM 44549 / YS-314 / AJ 12310 / JCM 11189 / NBRC 100395): pckG (Q8FM16)
- Corynebacterium glutamicum (strain ATCC 13032 / DSM 20300 / JCM 1318 / BCRC 11384 / CCUG 27702 / LMG 3730 / NBRC 12168 / NCIMB 10025 / NRRL B-2784 / 534): pckG (Q9AEM1)
- Corynebacterium glutamicum (strain R): pckG (A4QHQ4)
- Corynebacterium jeikeium (strain K411): pckG (Q4JY04)
- Corynebacterium kroppenstedtii (strain DSM 44385 / JCM 11950 / CIP 105744 / CCUG 35717): pckG (C4LGT5)
- Dictyostelium discoideum (Social amoeba): pck2 (Q869Z4)
- Drosophila melanogaster (Fruit fly): Pepck1 (P20007)
- Fasciola hepatica (Liver fluke): P80525
- Frankia alni (strain DSM 45986 / CECT 9034 / ACN14a): pckG (Q0RCJ7)
- Frankia casuarinae (strain DSM 45818 / CECT 9043 / HFP020203 / CcI3): pckG (Q2J645)
- Gallus gallus (Chicken): PCK1 (P05153), PCK2 (P21642)
- Geobacter sulfurreducens (strain ATCC 51573 / DSM 12127 / PCA): pckG (Q746Y3)
- Haemonchus contortus (Barber pole worm): PEPCK (P29190)
- Homo sapiens (Human): PCK1 (P35558), PCK2 (Q16822)
- Leifsonia xyli subsp. xyli (strain CTCB07): pckG (Q6AGS4)
- Mus musculus (Mouse): Pck1 (Q9Z2V4), Pck2 (Q8BH04)
- Mycobacterium bovis (strain ATCC BAA-935 / AF2122/97): pckG (P65687)
- Mycobacterium bovis (strain BCG / Pasteur 1173P2): pckG (A1KF31)
- Mycobacterium bovis (strain BCG / Tokyo 172 / ATCC 35737 / TMC 1019): pckG (C1AJN6)
- Mycobacterium leprae (strain Br4923): pckG (B8ZTI5)
- Mycobacterium leprae (strain TN): pckG (O06084)
- Mycobacterium marinum (strain ATCC BAA-535 / M): pckG (B2HMX9)
- Mycobacterium sp. (strain JLS): pckG (A3PSV1)
- Mycobacterium sp. (strain KMS): pckG (A1U995)
- Mycobacterium sp. (strain MCS): pckG (Q1BFN7)
- Mycobacterium tuberculosis (strain ATCC 25177 / H37Ra): pckG (A5TYT6)
- Mycobacterium tuberculosis (strain ATCC 25618 / H37Rv): pckG (P9WIH3)
- Mycobacterium tuberculosis (strain CDC 1551 / Oshkosh): pckG (P9WIH2)
- Mycobacterium ulcerans (strain Agy99): pckG (A0PMX1)
- Mycolicibacterium gilvum (strain PYR-GCK) (Mycobacterium gilvum (strain PYR-GCK)): pckG (A4T3S1)
- Mycolicibacterium paratuberculosis (strain ATCC BAA-968 / K-10) (Mycobacterium paratuberculosis): pckG (Q73TS2)
- Mycolicibacterium smegmatis (Mycobacterium smegmatis): pckG (Q9AGJ6)
- Mycolicibacterium smegmatis (strain ATCC 700084 / mc(2)155) (Mycobacterium smegmatis): pckG (A0QP32)
- Mycolicibacterium vanbaalenii (strain DSM 7251 / JCM 13017 / BCRC 16820 / KCTC 9966 / NRRL B-24157 / PYR-1) (Mycobacterium vanbaalenii): pckG (A1T1K1)
- Neocallimastix frontalis (Rumen fungus): P22130
- Nocardia farcinica (strain IFM 10152): pckG (Q5YNB0)
- Paenarthrobacter aurescens (strain TC1): pckG (A1R317)
- Paraburkholderia phymatum (strain DSM 17167 / CIP 108236 / LMG 21445 / STM815) (Burkholderia phymatum): pckG (B2JJT8)
- Parafrankia sp. (strain EAN1pec): pckG (A8L175)
- Pongo abelii (Sumatran orangutan) (Pongo pygmaeus abelii): PCK1 (Q5R5J1)
- Pyrococcus abyssi (strain GE5 / Orsay): pckG (Q9UY53)
- Pyrococcus furiosus (strain ATCC 43587 / DSM 3638 / JCM 8422 / Vc1): pckG (Q8U410)
- Pyrococcus horikoshii (strain ATCC 700860 / DSM 12428 / JCM 9974 / NBRC 100139 / OT-3): pckG (O58050)
- Ralstonia nicotianae (strain ATCC BAA-1114 / GMI1000) (Ralstonia solanacearum): pckG (Q8Y3G3)
- Ralstonia pickettii (strain 12J): pckG (B2U804)
- Rattus norvegicus (Rat): Pck1 (P07379)
- Renibacterium salmoninarum (strain ATCC 33209 / DSM 20767 / JCM 11484 / NBRC 15589 / NCIMB 2235): pckG (A9WL73)
- Rhodococcus erythropolis (strain PR4 / NBRC 100887): pckG (C0ZRP8)
- Saccharolobus solfataricus (strain ATCC 35092 / DSM 1617 / JCM 11322 / P2) (Sulfolobus solfataricus): pckG (Q97VS5)
- Saccharopolyspora erythraea (strain ATCC 11635 / DSM 40517 / JCM 4748 / NBRC 13426 / NCIMB 8594 / NRRL 2338): pckG (A4FQV7)
- Salinispora arenicola (strain CNS-205): pckG (A8M2V8)
- Salinispora tropica (strain ATCC BAA-916 / DSM 44818 / JCM 13857 / NBRC 105044 / CNB-440): pckG (A4X388)
- Streptomyces avermitilis (strain ATCC 31267 / DSM 46492 / JCM 5070 / NBRC 14893 / NCIMB 12804 / NRRL 8165 / MA-4680): pckG (Q82I71)
- Streptomyces coelicolor (strain ATCC BAA-471 / A3(2) / M145): pckG (Q93JL5)
- Sulfolobus acidocaldarius (strain ATCC 33909 / DSM 639 / JCM 8929 / NBRC 15157 / NCIMB 11770): pckG (Q4J9S8)
- Sulfurisphaera tokodaii (strain DSM 16993 / JCM 10545 / NBRC 100140 / 7) (Sulfolobus tokodaii): pckG (Q972S7)
- Sus scrofa (Pig): PCK1 (A0A4X1UM84)
- Thermococcus kodakarensis (strain ATCC BAA-918 / JCM 12380 / KOD1) (Pyrococcus kodakaraensis (strain KOD1)): pckG (Q6F494)
- Thermococcus sibiricus (strain DSM 12597 / MM 739): pckG (C6A0S4)
- Thermoplasma acidophilum (strain ATCC 25905 / DSM 1728 / JCM 9062 / NBRC 15155 / AMRC-C165): pckG (Q9HLV2)
- Thermoplasma volcanium (strain ATCC 51530 / DSM 4299 / JCM 9571 / NBRC 15438 / GSS1): pckG (P58306)
- Treponema pallidum (strain DSM 117211 / Nichols): pckG (O83159)
- Treponema pallidum subsp. pallidum (strain SS14): pckG (B2S270)

This is EC 4.1.1.32, phosphoenolpyruvate carboxykinase (GTP).
Other names: PEP carboxykinase; PEPCK; phosphoenolpyruvate carboxykinase; phosphoenolpyruvate carboxylase; phosphopyruvate carboxylase
Class: Lyases (EC 4.-.-.-) > Carbon-carbon lyases (EC 4.1.-.-) > Carboxy-lyases (EC 4.1.1.-)
Comments:
- ITP can act as phosphate donor.
